# References for The Sea Anemone K+ Channel Blocker Toxin, BcsTx3 (BcsTx3) Family (TC 8.B.19)

Agwa, A.J., L.V. Blomster, D.J. Craik, G.F. King, and C.I. Schroeder. (2018). Efficient Enzymatic Ligation of Inhibitor Cystine Knot Spider Venom Peptides: Using Sortase A To Form Double-Knottins That Probe Voltage-Gated Sodium Channel Na1.7. Bioconjug Chem. [Epub: Ahead of Print]
Cassola, A.C., H. Jaffe, H.M. Fales, S.C. Afeche, F. Magnoli, and J. Cipolla-Neto. (1998). ω-Phonetoxin-IIA: a calcium channel blocker from the spider Phoneutria nigriventer. Pflugers Arch 436: 545-552.
Kuhn-Nentwig, L., I.M. Fedorova, B.P. Lüscher, L.S. Kopp, C. Trachsel, J. Schaller, X.L. Vu, T. Seebeck, K. Streitberger, W. Nentwig, E. Sigel, and L.G. Magazanik. (2012). A venom-derived neurotoxin, CsTx-1, from the spider Cupiennius salei exhibits cytolytic activities. J. Biol. Chem. 287: 25640-25649.
Orts, D.J., Y. Moran, C.T. Cologna, S. Peigneur, B. Madio, D. Praher, L. Quinton, E. De Pauw, J.E. Bicudo, J. Tytgat, and J.C. de Freitas. (2013). BcsTx3 is a founder of a novel sea anemone toxin family of potassium channel blocker. FEBS J. 280: 4839-4852.
Pinheiro, A.C., A.J. da Silva, M.A. Prado, M.d.o.N. Cordeiro, M. Richardson, M.C. Batista, C.J. de Castro Junior, A.R. Massensini, C. Guatimosim, M.A. Romano-Silva, C. Kushmerick, and M.V. Gomez. (2009). Phoneutria spider toxins block ischemia-induced glutamate release, neuronal death, and loss of neurotransmission in hippocampus. Hippocampus 19: 1123-1129.
Reis, H.J., M.A. Prado, E. Kalapothakis, M.N. Cordeiro, C.R. Diniz, L.A. De Marco, M.V. Gomez, and M.A. Romano-Silva. (1999). Inhibition of glutamate uptake by a polypeptide toxin (phoneutriatoxin 3-4) from the spider Phoneutria nigriventer. Biochem. J. 343Pt2: 413-418.
Sachkova, M.Y., A.A. Slavokhotova, E.V. Grishin, and A.A. Vassilevski. (2014). Structure of the yellow sac spider Cheiracanthium punctorium genes provides clues to evolution of insecticidal two-domain knottin toxins. Insect Mol Biol 23: 527-538.
Schalle, J., U. Kämpfer, S. Schürch, L. Kuhn-Nentwig, S. Haeberli, and W. Nentwig. (2001). CSTX-9, a toxic peptide from the spider Cupiennius salei: amino acid sequence, disulphide bridge pattern and comparison with other spider toxins containing the cystine knot structure. Cell Mol Life Sci 58: 1538-1545.
Vassilevski, A.A., I.M. Fedorova, E.E. Maleeva, Y.V. Korolkova, S.S. Efimova, O.V. Samsonova, L.V. Schagina, A.V. Feofanov, L.G. Magazanik, and E.V. Grishin. (2010). Novel class of spider toxin: active principle from the yellow sac spider Cheiracanthium punctorium venom is a unique two-domain polypeptide. J. Biol. Chem. 285: 32293-32302.